Regulator: HNRNPA2B1 (heterogeneous nuclear ribonucleoprotein A2/B1)
Species: Homo sapiens
Database: CollecTRI2
Regulator class: candidate transcription cofactor
Content: signed links from curated resources and from text mining of abstracts (ExTRI2); counts in brackets are statements of an increase or a decrease

Activated targets (54):
- ACLY (ATP citrate lyase): ExTRI2 (3 up, 0 down); PMID 33134163
- AKT1 (AKT serine/threonine kinase 1): ExTRI2 (3 up, 0 down); PMID 24428777, 37329754, 32463472, 33894415, 33399232
- AKT3 (AKT serine/threonine kinase 3): ExTRI2; PMID 33794982
- ARAF (A-Raf proto-oncogene, serine/threonine kinase): ExTRI2; PMID 24572810
- BCL2 (BCL2 apoptosis regulator): ExTRI2; PMID 32463472, 33163396
- BCL2A1 (BCL2 related protein A1): ExTRI2 (3 up, 0 down); PMID 33134163, 22911749
- CCND1 (cyclin D1): ExTRI2; PMID 32463472
- CDC42 (cell division cycle 42): ExTRI2 (2 up, 0 down); PMID 37983727
- CDH2 (cadherin 2): ExTRI2; PMID 28077929
- CDH5 (cadherin 5): ExTRI2; PMID 32565727
- CDK4 (cyclin dependent kinase 4): ExTRI2; PMID 33399232
- CRKL (CRK like proto-oncogene, adaptor protein): ExTRI2; PMID 24634410
- CTNNB1 (catenin beta 1): ExTRI2 (4 up, 0 down); PMID 24823909, 35364458, 32565727
- ESR1 (estrogen receptor 1): ExTRI2; PMID 8090017
- FOXM1 (forkhead box M1): ExTRI2; PMID 38091112
- GRIA1 (glutamate ionotropic receptor AMPA type subunit 1): ExTRI2; PMID 33219033
- HSPA8 (heat shock protein family A (Hsp70) member 8): ExTRI2; PMID 38168440, 37873158
- ILF3 (interleukin enhancer binding factor 3): ExTRI2 (2 up, 0 down); PMID 33794982
- ITGB2 (integrin subunit beta 2): ExTRI2 (2 up, 0 down); PMID 31200085
- LCN2 (lipocalin 2): ExTRI2; PMID 38091112
- LIN28B (lin-28 RNA binding posttranscriptional regulator B): ExTRI2 (3 up, 0 down); PMID 32006618
- MGAT1 (alpha-1,3-mannosyl-glycoprotein 2-beta-N-acetylglucosaminyltransferase): ExTRI2; PMID 35491865
- MIR106B (microRNA 106b): ExTRI2; PMID 34277606
- MIR1266 (microRNA 1266): ExTRI2; PMID 31263129
- MIR1268A (microRNA 1268a): ExTRI2; PMID 31263129
- MIR23A (microRNA 23a): ExTRI2; PMID 36478740
- MIR3153 (microRNA 3153): ExTRI2; PMID 37010098
- MIR373 (microRNA 373): ExTRI2; PMID 36451863
- MIR92A2 (microRNA 92a-2): ExTRI2; PMID 36451863
- MMP2 (matrix metallopeptidase 2): ExTRI2 (2 up, 0 down); PMID 25586062, 23525071
- MMP9 (matrix metallopeptidase 9): ExTRI2; PMID 29547514
- MST1R (macrophage stimulating 1 receptor): ExTRI2; PMID 32669614, 21586613, 31283707
- NANOG (Nanog homeobox): ExTRI2; PMID 23495120
- NFKB2 (nuclear factor kappa B subunit 2): ExTRI2; PMID 29774077
- P4HA1 (prolyl 4-hydroxylase subunit alpha 1): ExTRI2; PMID 16464861
- PCNA (proliferating cell nuclear antigen): ExTRI2; PMID 32463472
- PKM (pyruvate kinase M1/2): ExTRI2 (4 up, 0 down); PMID 34786210, 27989750, 29344170
- PLAGL2 (PLAG1 like zinc finger 2): ExTRI2; PMID 38078691
- POU5F1 (POU class 5 homeobox 1): ExTRI2 (2 up, 0 down); PMID 31201338, 23495120
- PROX1 (prospero homeobox 1): ExTRI2; PMID 31593555
- PTGS2 (prostaglandin-endoperoxide synthase 2): ExTRI2; PMID 26774881, 33359576
- PTK2B (protein tyrosine kinase 2 beta): ExTRI2; PMID 29302256
- RELA (RELA proto-oncogene, NF-kB subunit): ExTRI2; PMID 29774077
- RHOA (ras homolog family member A): ExTRI2; PMID 24634410
- RPRD1B (regulation of nuclear pre-mRNA domain containing 1B): ExTRI2; PMID 36171622
- SNAI2 (snail family transcriptional repressor 2): ExTRI2; PMID 24428777
- SOX2 (SRY-box transcription factor 2): ExTRI2 (2 up, 0 down); PMID 31201338, 23495120
- SPP1 (secreted phosphoprotein 1): ExTRI2; PMID 15972688
- STAT3 (signal transducer and activator of transcription 3): ExTRI2 (2 up, 0 down); PMID 25586062, 28351333
- TBK1 (TANK binding kinase 1): ExTRI2; PMID 37991737
- TCF7L2 (transcription factor 7 like 2): ExTRI2 (2 up, 0 down); PMID 35279145
- TLR4 (toll like receptor 4): ExTRI2; PMID 36401285, 36717915
- VEGFA (vascular endothelial growth factor A): ExTRI2; PMID 33399232
- VIM (vimentin): ExTRI2; PMID 28077929

Repressed targets (54):
- ABCB1 (ATP binding cassette subfamily B member 1): ExTRI2; PMID 23525071
- GPM6A (glycoprotein M6A): ExTRI2 (2 up, 1 down); PMID 36259156
- MIR222 (microRNA 222): ExTRI2; PMID 31263129
- BCL2L1 (BCL2 like 1): ExTRI2 (0 up, 2 down); PMID 33163396, 31934113, 21642356, 27277684, 29751524
- CBX3 (chromobox 3): ExTRI2; PMID 25605798
- FBXO45 (F-box protein 45): ExTRI2; PMID 30979372
- TWIST1 (twist family bHLH transcription factor 1): ExTRI2 (0 up, 3 down); PMID 29925861, 20807810, 31901866
- ST3GAL6 (ST3 beta-galactoside alpha-2,3-sialyltransferase 6): ExTRI2 (1 up, 1 down); PMID 33649796
- ABCG2 (ATP binding cassette subfamily G member 2 (JR blood group)): ExTRI2; PMID 33011162
- APOA4 (apolipoprotein A4): ExTRI2; PMID 32302712
- ASCL1 (achaete-scute family bHLH transcription factor 1): ExTRI2 (2 up, 1 down); PMID 25124043
- SIAH1 (siah E3 ubiquitin protein ligase 1): ExTRI2; PMID 36604626
- MAPK1 (mitogen-activated protein kinase 1): ExTRI2; PMID 31901866
- PRR5 (proline rich 5): ExTRI2; PMID 36269860
- FSHB (follicle stimulating hormone subunit beta): ExTRI2; PMID 18480465
- CDK5R1 (cyclin dependent kinase 5 regulatory subunit 1): ExTRI2, SIGNOR (0 up, 3 down); PMID 24792867
- TM7SF2 (transmembrane 7 superfamily member 2): ExTRI2; PMID 32302712
- EGFR (epidermal growth factor receptor): ExTRI2; PMID 17067748
- MEG3 (maternally expressed 3): ExTRI2; PMID 37308993
- CDK6 (cyclin dependent kinase 6): ExTRI2; PMID 34805798, 33163396
- HIF1A (hypoxia inducible factor 1 subunit alpha): ExTRI2 (1 up, 3 down); PMID 37977260, 30755586
- PRKDC (protein kinase, DNA-activated, catalytic subunit): ExTRI2 (0 up, 4 down); PMID 19024322, 24675500, 15964549
- PFN2 (profilin 2): ExTRI2; PMID 31901866
- ABCC4 (ATP binding cassette subfamily C member 4 (PEL blood group)): ExTRI2; PMID 33011162
- ABCA1 (ATP binding cassette subfamily A member 1): ExTRI2; PMID 26663205
- ATXN3 (ataxin 3): ExTRI2; PMID 37025062
- PCK1 (phosphoenolpyruvate carboxykinase 1): ExTRI2 (0 up, 4 down); PMID 38017546
- IL1B (interleukin 1 beta): ExTRI2; PMID 32565727
- SPINK5 (serine peptidase inhibitor Kazal type 5): ExTRI2; PMID 24418537
- CSNK2B (casein kinase 2 beta): ExTRI2; PMID 10381337
- TNF (tumor necrosis factor): ExTRI2; PMID 32565727
- CPT1A (carnitine palmitoyltransferase 1A): ExTRI2; PMID 32302712
- SNAI1 (snail family transcriptional repressor 1): ExTRI2 (1 up, 1 down); PMID 29925861, 20807810, 28077929
- PTEN (phosphatase and tensin homolog): ExTRI2; PMID 36478740
- MAML1 (mastermind like transcriptional coactivator 1): ExTRI2; PMID 37957722
- PTPA (protein phosphatase 2 phosphatase activator): ExTRI2 (0 up, 2 down); PMID 16170352
- DAO (D-amino acid oxidase): ExTRI2; PMID 25749303, 27773581
- MIR29A (microRNA 29a): ExTRI2; PMID 31263129
- TP53 (tumor protein p53): ExTRI2 (0 up, 4 down); PMID 19024321, 34496888, 34109989, 24675500
- FRMD6 (FERM domain containing 6): ExTRI2; PMID 37215455
- SLC2A1 (solute carrier family 2 member 1): ExTRI2 (0 up, 2 down); PMID 15147968, 27989750
- PTBP2 (polypyrimidine tract binding protein 2): ExTRI2; PMID 34548489
- IVNS1ABP (influenza virus NS1A binding protein): ExTRI2 (0 up, 4 down); PMID 24418537
- CDH1 (cadherin 1): ExTRI2 (0 up, 4 down); PMID 23525071, 20807810, 28077929, 29925861
- APOB (apolipoprotein B): ExTRI2; PMID 9792439, 26848653
- CDKN1A (cyclin dependent kinase inhibitor 1A): ExTRI2 (2 up, 2 down); PMID 34109989, 28993733, 16014382
- DCTN6 (dynactin subunit 6): ExTRI2 (0 up, 3 down); PMID 23495120, 34109989, 33399232
- IL6 (interleukin 6): ExTRI2; PMID 32565727
- CYP7A1 (cytochrome P450 family 7 subfamily A member 1): ExTRI2; PMID 26663205
- TTR (transthyretin): ExTRI2; PMID 37186403
- GPAM (glycerol-3-phosphate acyltransferase, mitochondrial): ExTRI2; PMID 32302712
- ATP7A (ATPase copper transporting alpha): ExTRI2 (0 up, 3 down); PMID 36545508
- BAX (BCL2 associated X, apoptosis regulator): ExTRI2; PMID 23525071
- SFRP2 (secreted frizzled related protein 2): ExTRI2 (0 up, 2 down); PMID 35364458

Targets with no sign in the literature, given a positive sign by the database's default rules (38):
- MIR146B (microRNA 146b): ExTRI2; PMID 37402945
- ANXA2R (annexin A2 receptor): ExTRI2; PMID 27789685
- MIR215 (microRNA 215): ExTRI2; PMID 37308993
- MDM2 (MDM2 proto-oncogene): ExTRI2; PMID 33163396
- RET (ret proto-oncogene): ExTRI2; PMID 32669614
- MBP (myelin basic protein): ExTRI2; PMID 22128153, 11024030, 22077590, 10567417, 14991837
- ATG4B (autophagy related 4B cysteine peptidase): ExTRI2; PMID 36693492
- MIR17HG (miR-17-92a-1 cluster host gene): ExTRI2; PMID 34277606
- ACTA2 (actin alpha 2, smooth muscle): ExTRI2; PMID 22144681
- TPPP3 (tubulin polymerization promoting protein family member 3): ExTRI2; PMID 33509274
- MYC (MYC proto-oncogene, bHLH transcription factor): ExTRI2; PMID 33163396
- JUN (Jun proto-oncogene, AP-1 transcription factor subunit): ExTRI2; PMID 33163396
- UBE2I (ubiquitin conjugating enzyme E2 I): ExTRI2; PMID 37925421
- EIF3H (eukaryotic translation initiation factor 3 subunit H): ExTRI2; PMID 33509274
- EEF1A2 (eukaryotic translation elongation factor 1 alpha 2): ExTRI2; PMID 25118036
- CFLAR (CASP8 and FADD like apoptosis regulator): ExTRI2; PMID 21586613, 32669614
- HADHA (hydroxyacyl-CoA dehydrogenase trifunctional multienzyme complex subunit alpha): ExTRI2; PMID 36220838
- PSAT1 (phosphoserine aminotransferase 1): ExTRI2; PMID 7208052
- SYT7 (synaptotagmin 7): ExTRI2; PMID 33509274
- DOCK2 (dedicator of cytokinesis 2): ExTRI2; PMID 33509274
- PHGDH (phosphoglycerate dehydrogenase): ExTRI2; PMID 7208052
- FBXW7 (F-box and WD repeat domain containing 7): ExTRI2; PMID 33894415, 37186403
- RNF128 (ring finger protein 128): ExTRI2; PMID 33509274
- ANXA7 (annexin A7): ExTRI2; PMID 20190808
- NOTCH1 (notch receptor 1): ExTRI2; PMID 33894415
- KRAS (KRas proto-oncogene, GTPase): ExTRI2; PMID 24998203
- WWOX (WW domain containing oxidoreductase): ExTRI2; PMID 21586613, 32669614
- DAPK1 (death associated protein kinase 1): ExTRI2; PMID 33509274
- IFI16 (interferon gamma inducible protein 16): ExTRI2; PMID 31320558
- BIN1 (bridging integrator 1): ExTRI2; PMID 21586613
- TP53INP2 (tumor protein p53 inducible nuclear protein 2): ExTRI2; PMID 19934309
- STAT4 (signal transducer and activator of transcription 4): ExTRI2; PMID 33894415, 37186403
- BIRC5 (baculoviral IAP repeat containing 5): ExTRI2; PMID 34044823
- NUF2 (NUF2 component of NDC80 kinetochore complex): ExTRI2; PMID 36670423
- HOTAIR (HOX transcript antisense RNA): ExTRI2; PMID 37307069, 29938567
- CDK19 (cyclin dependent kinase 19): ExTRI2; PMID 36259156
- CD44 (CD44 molecule (IN blood group)): ExTRI2; PMID 33163396
- TAGLN (transgelin): ExTRI2; PMID 22144681
